MNXR162261: Phospholipase D (18:0/18:3(6Z,9Z,12Z)) (phosphatidylethanolamine)

Reaction: 1-octadecanoyl-2-6,9,12-octadecatrienoyl-sn-glycerol-3-phosphate + ethanolamine = Phosphatidylethanolamine(18:0/18:3(6Z,9Z,12Z)) + H2O
Not balanced or not checked.

The same reaction in each source database:
- BiGG PLDPE_STC_GLNA_c (Phospholipase D (18:0/18:3(6Z,9Z,12Z)) (phosphatidylethanolamine)): Ethanolamine + H+ + 1-octadecanoyl-2-6,9,12-octadecatrienoyl-sn-glycerol-3-phosphate = H2O H2O + Phosphatidylethanolamine(18:0/18:3(6Z,9Z,12Z))
